Kinetic measurements of one enzymatic reaction
Caenorhabditis elegans: glutathione transferase (EC 2.5.1.18), gsto-1 (P34345). Source: Oxidative stress in Caenorhabditis elegans: protective effects of the Omega class glutathione transferase (GSTO-1) (PMID 17901115).
  - forward direction; tissue intestine; recombinant; pH 7, 30 °C; Vmax 3.2e-06 ± 2.333e-07 mol s^-1 g^-1, concentration(Hydroxyethyl disulfide) 0 to 0.00075 M, Km(Hydroxyethyl disulfide) 7.077e-05 ± 7.71e-06 M, concentration(Reduced glutathione) 0.001 M
Escherichia coli: With a disulfide as acceptor (EC 1.8.4).
  - forward direction; rate law Michaelis-Menten; recombinant; pH 8, 25 °C; Km(Reduced glutathione) 0.0018 ± 0.0002 M, specific enz. activity 0.005267 katal g^-1, concentration(Reduced glutathione) 0 to 0.0045 M, concentration(Hydroxyethyl disulfide) 0.0007 M, kcat 554 ± 28 s^-1
  - forward direction; rate law Michaelis-Menten; pH 8, 25 °C; concentration(Reduced glutathione) 0 to 0.0045 M, Km(Reduced glutathione) 0.003 ± 0.0007 M, kcat 115 ± 16 s^-1, concentration(Hydroxyethyl disulfide) 0.0007 M
  - forward direction; rate law Michaelis-Menten; pH 8, 25 °C; Km(Reduced glutathione) 0.0025 ± 0.0005 M, kcat 182 ± 20 s^-1, concentration(Reduced glutathione) 0 to 0.0045 M, concentration(Hydroxyethyl disulfide) 0.0007 M
Homo sapiens: With a disulfide as acceptor (EC 1.8.4).
  - forward direction; rate law Michaelis-Menten; pH 8, 25 °C; Km(Hydroxyethyl disulfide) 0.0019 ± 0.0002 M, concentration(Reduced glutathione) 0 to 0.0045 M, concentration(Hydroxyethyl disulfide) 0.0007 M, kcat 320 ± 13 s^-1
Homo sapiens: protein-disulfide reductase (glutathione) (EC 1.8.4.2), GLRX (P35754). Source: Human mitochondrial glutaredoxin reduces S-glutathionylated proteins with high affinity accepting electrons from either glutathione or thioredoxin reductase (PMID 14676218).
  - forward direction; recombinant; pH 8; concentration(Reduced glutathione) 0.0005 to 0.004 M, kcat 293 s^-1, concentration(unknown compound) 1.25e-09 M, concentration(Hydroxyethyl disulfide) 0.0007 M, Km(Reduced glutathione) 0.00216 M, kcat/Km(Reduced glutathione) 1.36e+05 M^-1 s^-1
Homo sapiens: protein-disulfide reductase (glutathione) (EC 1.8.4.2), GLRX2 (Q9NS18). Source: Human mitochondrial glutaredoxin reduces S-glutathionylated proteins with high affinity accepting electrons from either glutathione or thioredoxin reductase (PMID 14676218).
  - forward direction; recombinant; pH 8; concentration(unknown compound) 1e-08 M, kcat/Km(Reduced glutathione) 1.21e+04 M^-1 s^-1, concentration(Hydroxyethyl disulfide) 0.0007 M, concentration(Reduced glutathione) 0.0005 to 0.004 M, Km(Reduced glutathione) 0.0059 M, kcat 71.3 s^-1
  - forward direction
Oryza sativa: enzyme, GRXC6 (P55142). Source: GSH-dependent peroxidase activity of the rice (Oryza sativa) glutaredoxin, a thioltransferase (PMID 12207894).
  - forward direction; rate law Michaelis-Menten; recombinant; pH 8.8; concentration(Hydroxyethyl disulfide) 0 to 0.0015 M, concentration(Reduced glutathione) 0.00018 M, Km(Hydroxyethyl disulfide) 0.00267 ± 0.0003 M, Vmax 0.0555 ± 0.006667 mol s^-1 g^-1
Saccharomyces cerevisiae:
  - forward direction; recombinant; 25 °C; kcat/Km(Hydroxyethyl disulfide) 0.00099 ± 0.00011 katal g^-1, concentration(Reduced glutathione) 0.0005 M, concentration(Hydroxyethyl disulfide) 0.0005 M, kcat 11.88 s^-1
Saccharomyces cerevisiae: glutathione transferase (EC 2.5.1.18), GRX2 (P17695). Source: Structural aspects of the distinct biochemical properties of glutaredoxin 1 and glutaredoxin 2 from Saccharomyces cerevisiae (PMID 18992757).
  - forward direction
Saccharomyces cerevisiae: glutathione transferase (EC 2.5.1.18), GRX1 (P25373). Source: Structural aspects of the distinct biochemical properties of glutaredoxin 1 and glutaredoxin 2 from Saccharomyces cerevisiae (PMID 18992757).
  - forward direction

Reaction: 2 Reduced glutathione + Hydroxyethyl disulfide <-> Oxidized glutathione + 2 2-Mercaptoethanol (SABIO-RK)
MetaNetX Reaction: MNXR123277
MetaCyc Reaction: RXN0-6256